N-methyl-N-((3-(4-pyridinyl)phenyl)methyl)-4'-(aminocarbonyl)(1,1'-biphenyl)-4-yl ester, carbamic acid
Rattus norvegicus, Comparative Toxicogenomics Database, MeSH C584421

Effects on cell and tissue processes:
- N-methyl-N-((3-(4-pyridinyl)phenyl)methyl)-4'-(aminocarbonyl)(1,1'-biphenyl)-4-yl ester, carbamic acid promotes the reaction [TRH protein results in increased monoatomic ion channel activity], in Paraventricular Hypothalamic Nucleus, Neurons (PMID 26470810)
